CDCA5 (Homo sapiens): relations recorded in PhosphoSitePlus

CDCA5 has its phosphorylation controlled by AURKB [PMID 16964243, 17081983, 18220336, 18669648, 19276368, 19690332 and 21 more]; CDK1 [PMID 16964243, 17081983, 18212344, 18220336, 18669648, 19276368 and 38 more]; MAPK1 [PMID 17081983, 18669648, 19276368, 19413330, 20068231, 20363803 and 16 more]; MAPK3 [PMID 17081983, 18669648, 19276368, 19413330, 20068231, 20363803 and 16 more]; PLK1 [PMID 16964243, 18669648, 19690332, 21712546, 21878504, 23901111 and 1 more].
CDCA5 has its state changed by PLK1 [PMID 11509732, 11931760, 15241476, 15737063, 16964243, 18669648 and 6 more].